Organism: Homo sapiens

## Function
Receptor for thromboxane A2 (TXA2), a potent stimulator of platelet aggregation. The activity of this receptor is mediated by a G-protein that activates a phosphatidylinositol-calcium second messenger system. In the kidney, the binding of TXA2 to glomerular TP receptors causes intense vasoconstriction. Activates phospholipase C. Isoform 1 activates adenylyl cyclase. Isoform 2 inhibits adenylyl cyclase

Enzyme or complex: Thromboxane A2 receptor (TBXA2R, UniProt P21731)